ZBTB25 (zinc finger and BTB domain containing 25)
Signalling relations curated in SPIKE. Organism: Homo sapiens.

Interacts with: SORBS3 (Y2H) [PMID 16189514, 17145710]; MDFI (IP) [PMID 16189514, 16713569]; MAPK9 (IP) [PMID 16189514, 16713569]; COIL (IP) [PMID 16713569]; TRAF2 (IP) [PMID 16189514, 16713569]